Raftlin (gene RFTN1, UniProt Q14699, HMDBP13747); also called Cell migration-inducing gene 2 protein, Raft-linking protein

Organism: Homo sapiens
Specific function: Involved in protein trafficking via association with clathrin and AP2 complex (PubMed:27022195, PubMed:21266579). Upon bacterial lipopolysaccharide stimulation, mediates internalization of TLR4 to endosomes in dendritic cells and macrophages; and internalization of poly(I:C) to TLR3-positive endosomes in myeloid dendritic cells and epithelial cells; resulting in activation of TICAM1-mediated signaling and subsequent IFNB1 production (PubMed:27022195, PubMed:21266579). Involved in T-cell antigen receptor-mediated signaling by regulating tyrosine kinase LCK localization, T-cell dependent antibody production and cytokine secretion (By similarity). May regulate B-cell antigen receptor-mediated signaling (PubMed:12805216). May play a pivotal role in the formation and/or maintenance of lipid rafts (PubMed:12805216).
Domains: Raftlin (PF15250)

Associated metabolites
Lipopolysaccharide

Gene Ontology
Biological process: T cell antigen processing and presentation; protein transport into membrane raft; protein localization to membrane raft; positive regulation of interleukin-17 production; positive regulation of growth rate; membrane raft assembly; dsRNA transport; T cell receptor signaling pathway; toll-like receptor 3 signaling pathway; response to exogenous dsRNA; B cell receptor signaling pathway
Cellular component: early endosome; protein-containing complex; endosome; membrane raft; plasma membrane; extracellular vesicular exosome; cytoplasm
Molecular function: double-stranded RNA binding

References
PMID 15489334, PMID 19690332, PMID 7788527, PMID 24275569, PMID 25944712, PMID 21406692, PMID 12805216, PMID 20213681, PMID 21266579, PMID 27022195